YMR196W (SGD:S000004809)
Organism: Saccharomyces cerevisiae S288C
Type: Gene Ontology causal activity model

Annotated activities:
- YMR196W has no recorded molecular function [no data found: GO_REF:0000015]
- YMR196W has no recorded biological process [no data found: GO_REF:0000015]
Other statements:
- YMR196W (located in cytoplasm) [high throughput direct assay: PMID 14562095]